Pathway figure: Interaction between Ryk and Wnt signaling pathways
Paper: The Wnt Receptor Ryk Plays a Role in Mammalian Planar Cell Polarity Signaling. Maria L. Macheda, et al. J Biol Chem. 2012 Aug 24;287(35):29312-29323. PMC3436188, F8
Candidate Homo sapiens genes, from OCR of the figure and alias matching: CTNNB1, RYK, VANGL2, LRP6, LRP5, RHOA

Caption: Schematic diagram of the interaction between Ryk and Wnt signaling pathways. Ryk binds to Wnts via its WIF domain and modulates both Wnt/β-catenin and β-catenin-independent signaling (, , , ). As was shown in this study, Ryk interacts with the PCP pathway protein Vangl2 and can activate downstream RhoA signaling (boxed). CRD, cysteine-rich domain; Fzd, Frizzled; LRP5/6, low density lipoprotein-related protein 5 or 6; PDZ, PSD-95/Dlg/ZO-1 homology; WIF, Wnt inhibitory factor.
